GLY transport in Acinetobacter baumannii AYE
Subsystem of iCN718, a genome-scale metabolic model of Acinetobacter baumannii AYE. It holds 3 reactions.

- ATP C10H12N5O13P3 [cytosol] + Glycine [extracellular space] + H2O [cytosol] → ADP C10H12N5O10P2 [cytosol] + Glycine [cytosol] + H+ [cytosol] + Phosphate [cytosol]. Glycine transport via ABC system, no gene assigned.
- Glycine [extracellular space] + H+ [extracellular space] → Glycine [cytosol] + H+ [cytosol]. Glycine reversible transport via proton symport, no gene assigned.
- Glycine [extracellular space] + Sodium [extracellular space] → Glycine [cytosol] + Sodium [cytosol]. Glycine transport via sodium symport, no gene assigned.